A lipid-related gene of Mus musculus (LIPID MAPS Proteome Database).

EC Number: 3.1.1.4
Catalytic Activity: Phosphatidylcholine + H(2)O = 1- acylglycerophosphocholine + a carboxylate.
Enzyme Regulation: Stimulated by cytosolic Ca(2+). {ECO:0000250}.
Function: Calcium-dependent phospholipase A2 that selectively hydrolyzes glycerophospholipids in the sn-2 position. {ECO:0000269 PubMed:15866882}.
Similarity: Contains 1 C2 domain. {ECO:0000255 PROSITE- ProRule:PRU00041}.
Similarity: Contains 1 PLA2c domain. {ECO:0000255 PROSITE- ProRule:PRU00555}.
Subcellular Location: Cytoplasm, cytosol {ECO:0000269 PubMed:15866882}. Lysosome membrane {ECO:0000305}; Peripheral membrane protein {ECO:0000305}; Cytoplasmic side {ECO:0000305}. Note=Translocates to lysosomal membranes in a calcium-dependent fashion.
Tissue Specificity: Predominantly expressed in heart, skeletal muscle, testis and thyroid. Expressed at lower level in brain and stomach. {ECO:0000269 PubMed:15866882}.
KEGG pathways: Inflammatory mediator regulation of TRP channels; Oxytocin signaling pathway; Platelet activation; Ras signaling pathway
GO function: metal ion binding (IEA); phospholipase A2 activity (IDA)
GO process: phospholipid catabolic process (IEA)
GO component: cytoplasm (IDA); lysosome (IEA); membrane (IEA)
Domains: Acyl transferase/acyl hydrolase/lysophospholipase; C2 domain; Lysophospholipase, catalytic domain

Name of this entry: Pla2g4e, phospholipase A2, group IVE (Mus musculus).